Protein: FAS (Fas cell surface death receptor)
Species: Homo sapiens
Database: PhosphoSitePlus regulatory sites
Protein type: Apoptosis; Cell surface; Membrane protein, integral; Receptor, cytokine
UniProt: P25445

Modified sites with a known effect (3):
- Y91 phosphorylation: PCQEGKEyTDKAHFS | domain TNFR_c6 | function: intracellular localization | process: apoptosis, altered | PMID 17195092
- Y232 phosphorylation: SDVDLSKyITTIAGV | domain Death | function: molecular association, regulation; intracellular localization | process: apoptosis, altered | protein binding: FAS (induced); FADD (induced); CASP8 (induced) | note: Y232 or Y291 is required for Fas oligomerization | PMID 15660394; 17195092
- Y291 phosphorylation: LHGKKEAyDTLIKDL | domain Death | function: molecular association, regulation; intracellular localization | process: apoptosis, altered | protein binding: FAS (induced); FADD (induced); CASP8 (induced) | note: Y291 or Y232 is required for Fas oligomerization | PMID 15660394; 17195092
